aurin
organism not stated, Comparative Toxicogenomics Database, MeSH C017037

Aurin binds to protein:
- AR (PMID 25349334)

Aurin results in decreased activity of protein:
- NR3C1 (PMID 19255438)
